Pathway figure: Functional interaction network analysis of genes with enriched expression (EE) and differential splicing (DS) in the placenta
Paper: Transcriptome landscape of the human placenta. Jinsil Kim, et al. BMC Genomics. 2012;13:115-115. PMC3368734, Figure 7
Text mining of the figure suggests these Homo sapiens genes: EP300, SP3, TP53, SP1, FOS, CSF2, PFKFB3, CITED2, ADM, GATA3, JUNB, GATA2, CA9, GADD45G, NFATC2

Caption: Functional interaction network analysis of genes with enriched expression (EE) and differential splicing (DS) in the placenta. Shown is module 0 of the interaction network constructed for chorion. Circular node: a query gene. Diamond-shaped node: a linker gene. Node color was determined based on whether the query gene shows EE (green), DS (pink), or both (red). Two large circular clusters represent highlighted significantly enriched pathways in chorion: glypican, SMAD2/3, and TGF-beta receptor signaling pathways (left-hand side; red lines) and HIF-1 alpha transcription factor signaling pathway (right-hand side; blue lines). FOS and SERPINE1 are shared by both groups of enriched pathways, but only shown in the right cluster. Several linker hub genes with dense connections with the highlighted pathways are also shown in bigger nodes.
